Reactions and enzymes of one metabolic pathway
1. ent-sandaracopimaradiene + reduced [NADPH-hemoprotein reductase] + dioxygen = ent-sandaracopimaradien-3beta-ol + oxidized [NADPH-hemoprotein reductase] + H2O
   enzyme: ent-sandaracopimaradiene 3-hydroxylase (EC 1.14.14.70)
   note: natural substrates, generic, protein
   ids: MetaCyc RXN-15379
2. ent-sandaracopimaradiene + reduced [NADPH-hemoprotein reductase] + dioxygen = 7beta-hydroxy-ent-sandaracopimaradiene + oxidized [NADPH-hemoprotein reductase] + H2O
   enzyme:  (EC 1.14.14)
   note: natural substrates, generic, protein
   ids: MetaCyc RXN-15394
3. ent-sandaracopimaradien-3beta-ol + reduced [NADPH-hemoprotein reductase] + dioxygen = oryzalexin E + oxidized [NADPH-hemoprotein reductase] + H2O
   enzyme: oryzalexin E synthase (EC 1.14.14.122)
   note: natural substrates, generic, protein
   ids: MetaCyc RXN-15381
4. ent-sandaracopimaradien-3beta-ol + reduced [NADPH-hemoprotein reductase] + dioxygen = oryzalexin D + oxidized [NADPH-hemoprotein reductase] + H2O
   enzyme: oryzalexin D synthase (EC 1.14.14.123)
   note: natural substrates, generic, protein
   ids: MetaCyc RXN-15382
5. 7beta-hydroxy-ent-sandaracopimaradiene + reduced [NADPH-hemoprotein reductase] + dioxygen = oryzalexin D + oxidized [NADPH-hemoprotein reductase] + H2O
   enzyme:  (EC 1.14.14)
   note: natural substrates, generic, protein
   ids: MetaCyc RXN-15441
Gene names in square brackets are Swiss-Prot proteins with that EC number.

Pathway: oryzalexin D and E biosynthesis (MetaCyc pathway; reactions matched in BKMS-react)